MNXR179797: R_Cyclohexa_1_5_diene_1_carbonyl_CoA_acceptor_oxidoreductase__aromatizing__ATP_forming_

Reaction: AH2 (MNXM1102421) + benzoyl-CoA (MNXM1363941) + 2 ATP (MNXM3) + 2 H2O (WATER) = cyclohexa-1,5-diene-1-carbonyl-CoA (MNXM1657) + A (MNXM35) + 2 phosphate (MNXM9)
Not balanced or not checked.
Compounds:
- AH2 (MNXM1102421; seedM:cpd11610)
- benzoyl-CoA (MNXM1363941; chebi:57369), C28H36N7O17P3S, charge -4, SMILES CC(C)(COP(=O)([O-])OP(=O)([O-])OC[C@H]1O[C@@H](N2C=NC3=C2N=CN=C3N)[C@H](O)[C@@H]1OP(=O)([O-])[O-])[C@@H](O)C(=O)NCCC(=O)NCCSC(=O)C1=CC=CC=C1
- ATP (MNXM3; chebi:30616), C10H12N5O13P3, charge -4, SMILES NC1=NC=NC2=C1N=CN2[C@@H]1O[C@H](COP(=O)([O-])OP(=O)([O-])OP(=O)([O-])[O-])[C@@H](O)[C@H]1O
- H2O (WATER; mnx:WATER), H2O, charge 0, SMILES [H]O[H]
- cyclohexa-1,5-diene-1-carbonyl-CoA (MNXM1657; chebi:57374), C28H38N7O17P3S, charge -4, SMILES CC(C)(COP(=O)([O-])OP(=O)([O-])OC[C@H]1O[C@@H](N2C=NC3=C2N=CN=C3N)[C@H](O)[C@@H]1OP(=O)([O-])[O-])[C@@H](O)C(=O)NCCC(=O)NCCSC(=O)C1=CCCC=C1
- A (MNXM35; chebi:13193), H4*, charge 0, SMILES [H][*]([H])([H])[H]
- phosphate (MNXM9; chebi:43474), HO4P, charge -2, SMILES [H]OP(=O)([O-])[O-]

The same reaction in each source database:
- ModelSEED rxn31432 (R_Cyclohexa_1_5_diene_1_carbonyl_CoA_acceptor_oxidoreductase__aromatizing__ATP_forming_; R_Cyclohexa_1_5_diene_1_carbonyl_CoA_acceptor_oxidoreductase_aromatizing__ATP_forming_; R_R02451_c): 2 H2O + 2 ATP + Benzoyl-CoA + AH2 = 2 Phosphate + Cyclohexa-1,5-dienecarbonyl-CoA + A
